Ru 360
Homo sapiens, Comparative Toxicogenomics Database, MeSH C112020

Interactions in context:
- [MCU protein co-treated with Ru 360] inhibits the reaction [2-(1-hydroxy-4-oxocyclohexa-2,5-dienyl)pyran-4-one results in increased expression of BAX protein] (PMID 34717963)
- [MCU protein co-treated with Ru 360] inhibits the reaction [2-(1-hydroxy-4-oxocyclohexa-2,5-dienyl)pyran-4-one results in decreased expression of BCL2 protein] (PMID 34717963)
- [MCU protein co-treated with Ru 360] inhibits the reaction [2-(1-hydroxy-4-oxocyclohexa-2,5-dienyl)pyran-4-one results in increased cleavage of CASP3 protein] (PMID 34717963)
- [MCU protein co-treated with Ru 360] inhibits the reaction [2-(1-hydroxy-4-oxocyclohexa-2,5-dienyl)pyran-4-one results in increased cleavage of CASP9 protein] (PMID 34717963)
- [MCU protein co-treated with Ru 360] inhibits the reaction [2-(1-hydroxy-4-oxocyclohexa-2,5-dienyl)pyran-4-one results in decreased expression of MCL1 protein] (PMID 34717963)
- [MCU protein co-treated with Ru 360] inhibits the reaction [2-(1-hydroxy-4-oxocyclohexa-2,5-dienyl)pyran-4-one results in increased cleavage of PARP1 protein] (PMID 34717963)

Effects on cell and tissue processes:
- [MCU protein co-treated with Ru 360] inhibits the reaction [2-(1-hydroxy-4-oxocyclohexa-2,5-dienyl)pyran-4-one results in increased apoptotic process], in Breast, Cell Line, Tumor (PMID 34717963)
- Ru 360 promotes the reaction [Lead results in decreased calcium import into the mitochondrion], in Neurons, Cell Line, Tumor (PMID 24881885)
- [MCU protein co-treated with Ru 360] inhibits the reaction [[2-(1-hydroxy-4-oxocyclohexa-2,5-dienyl)pyran-4-one affects mitochondrial permeability transition pore complex] which results in increased channel activity], in Breast, Cell Line, Tumor, Mitochondria (PMID 34717963)
- Ru 360 promotes the reaction [Lead affects glutathione metabolic process], in Neurons, Cell Line, Tumor (PMID 24881885)
- Ru 360 promotes the reaction [[Lead affects glutathione metabolic process] which results in decreased abundance of Glutathione], in Neurons, Cell Line, Tumor (PMID 24881885)
- [MCU protein co-treated with Ru 360] inhibits the reaction [[2-(1-hydroxy-4-oxocyclohexa-2,5-dienyl)pyran-4-one affects mitochondrial calcium ion homeostasis] which results in increased abundance of Calcium], in Breast, Cell Line, Tumor, Mitochondria (PMID 34717963)
- Ru 360 affects the reaction [Adenosine Triphosphate affects mitochondrial calcium ion homeostasis], in HeLa Cells, Mitochondria (PMID 34453993)
- Ru 360 affects the reaction [Adenosine Triphosphate affects mitochondrial calcium ion homeostasis], in U937 Cells, Mitochondria (PMID 34453993)
- Ru 360 affects the reaction [[sodium arsenite results in increased abundance of arsenite] which affects mitochondrial calcium ion homeostasis], in U937 Cells, Mitochondria (PMID 34453993)
- [MCU protein co-treated with Ru 360] inhibits the reaction [2-(1-hydroxy-4-oxocyclohexa-2,5-dienyl)pyran-4-one results in increased mitochondrial depolarization], in Breast, Cell Line, Tumor, Mitochondria (PMID 34717963)
- Ru 360 promotes the reaction [Lead results in increased positive regulation of reactive oxygen species biosynthetic process], in Neurons, Cell Line, Tumor (PMID 24881885)
- [MCU protein co-treated with Ru 360] inhibits the reaction [[2-(1-hydroxy-4-oxocyclohexa-2,5-dienyl)pyran-4-one affects reactive oxygen species metabolic process] which results in increased abundance of Superoxides], in Breast, Cell Line, Tumor, Mitochondria (PMID 34717963)
- Ru 360 inhibits the reaction [[[Adenosine Triphosphate co-treated with [sodium arsenite results in increased abundance of arsenite]] affects reactive oxygen species metabolic process] which results in increased abundance of Reactive Oxygen Species], in HeLa Cells, Mitochondria (PMID 34453993)
- Ru 360 inhibits the reaction [[[Adenosine Triphosphate co-treated with [sodium arsenite results in increased abundance of arsenite]] affects reactive oxygen species metabolic process] which results in increased abundance of Reactive Oxygen Species], in U937 Cells, Mitochondria (PMID 34453993)
- Ru 360 inhibits the reaction [[[sodium arsenite results in increased abundance of arsenite] which affects reactive oxygen species metabolic process] which results in increased abundance of Reactive Oxygen Species], in U937 Cells, Intracellular Space (PMID 34453993)
- Ru 360 inhibits the reaction [[[sodium arsenite results in increased abundance of arsenite] which affects reactive oxygen species metabolic process] which results in increased abundance of Reactive Oxygen Species], in U937 Cells, Mitochondria (PMID 34453993)
